Ufd1 (MGI:MGI:109353)
Organism: Mus musculus
Type: Gene Ontology causal activity model

Other statements:
- Ufd1 (located in cytoplasm) [direct assay: PMID 18775783]